Regulated operon: ywqO
Species: Bacillus subtilis 168
Database: DBTBS 4.1

Genes
Genes Synonyms Direction Genome position Function COG ID
ywqO
- 3722568..3722789

 

Operon evidence: Genome analysis; downstream genes are on the opposite strand
Reference: Presecan E, et al. (1997), Genbank Z92952

Promoters

No Data

Terminator

Terminator sequence Absolute position Position from stop codon Free energy [kcal/mol] Downstream of
AAAAAGCACCTGTCCAGGTGCTTTTTTCTATAAATA
     >>>>>>    <<<<<<
3722548..3722563
5..20
-10.2
ywqO
